Complex: BLOC-1 (biogenesis of lysosome-related organelles complex 1)
Organism: Mus musculus
Source: CORUM 5.0

Subunits:
- Bloc1s1
- Bloc1s2
- Bloc1s3
- Bloc1s4
- Bloc1s5
- Bloc1s6
- Dtnbp1
- Snapin